NOMO1 (NODAL modulator 1)
Signalling relations curated in SPIKE. Organism: Homo sapiens.

- Interacts with: BAG6 (IP) [PMID 16169070, 16713569]; TRIM63 (Y2H) [PMID 18157088]; NCLN (IP) [PMID 16713569]; EXOSC10 (IP) [PMID 16713569]; ATF7IP (Y2H) [PMID 15231748]; UBQLN4 (IP) [PMID 16713569]; SMURF2 (Y2H) [PMID 18157088]; TOM1L1 (IP) [PMID 16169070, 16713569]